Organism: Bacillus pumilus SAFR-032
Source: RegPrecise 3
Regulator type: Transcription factor
Size: 146 genes in 66 operons
Method: comparative genomics reconstruction; positions are relative to the first gene's start codon

Regulated operons:
Operon lcfA
  Site: ATGAAAGCGCTGACAA at 411 (score 5.2)
  lcfA (BPUM_2513): Long-chain-fatty-acid--CoA ligase (EC 6.2.1.3)
Operon yqgY
  Site: ATGTAAATGTTTACAT at -76 (score 4.6)
  yqgY (BPUM_2208): Uncharacterized short membrane protein
Operon yqgW
  Site: ATGAAAACGGTTAAAA at -40 (score 4.8)
  yqgW (BPUM_2210): Alkaliphily related protein
Operon acoR
  Site: TTGAAAGCGCTTTTAT at -59 (score 5.1)
  acoR (BPUM_0455): Transcriptional activator of acetoin dehydrogenase operon AcoR
Operon lrgA-lrgB
  Site: TTGTAAACGCTTCATT at -68 (score 4.5)
  lrgA (BPUM_2534): Antiholin-like protein LrgA
  lrgB (BPUM_2533): LrgA-associated membrane protein LrgB
Operon drm-punA
  Site: TTGTAAACGGTTTATA at -82 (score 4.5)
  drm (BPUM_2081): Phosphopentomutase (EC 5.4.2.7)
  punA (BPUM_2080): Purine nucleoside phosphorylase (EC 2.4.2.1)
Operon nupC-pdp
  Site: ATGTAAACGAATTCAT at -31 (score 4.5)
  nupC (BPUM_3586): Nucleoside permease NupC
  pdp (BPUM_3585): Pyrimidine-nucleoside phosphorylase (EC 2.4.2.2)
Operon mtlA-mtlF-mtlD
  Site: GTGAAAGCGTTTTACG at -106 (score 4.1)
  mtlA (BPUM_0369): PTS family mannitol-permease II, BC component
  mtlF (BPUM_0370): PTS mannitol-specific enzyme IIA component
  mtlD (BPUM_0371): Mannitol-1-phosphate 5-dehydrogenase (EC 1.1.1.17)
Operon mtlR
  Site: TTGAAAGCGTTTTATA at -60 (score 5)
  mtlR (BPUM_0388): Mannitol operon activator, BglG family
Operon araR
  Site: TTGATAGCGGTTTCAA at -254 (score 4.9)
  araR (BPUM_2330): Transcriptional repressor of arabinoside utilization operon, GntR family
Operon cycB-ganP-ganQ-yvfO-ganA
  Site: AAGAAAGCGTTTTCTT at -51 (score 4.8)
  cycB (BPUM_3613): Maltose/maltodextrin ABC transporter, substrate binding periplasmic protein
  ganP (BPUM_3614): Maltose/maltodextrin ABC transporter, permease protein
  ganQ (BPUM_3615): ABC-type maltose/maltodextrin transport system, permease component
  yvfO (BPUM_3616): Extracellular arabinogalactan endo-1,4-beta-galactosidase (EC 3.2.1.89)
  ganA (BPUM_3617): Beta-galactosidase (EC 3.2.1.23)
Operon acuA-acuB-acuC
  Site: GTGAAACCGTTTTAAT at -74 (score 4.4)
  acuA (BPUM_2617): Acetyltransferase AcuA, acetyl-CoA synthetase inhibitor
  acuB (BPUM_2618): Component of the acetoin degradation regulation pathway
  acuC (BPUM_2619): Acetoin dehydrogenase
Operon ywfI
  Site: ATTATAGCGCTTACAA at -156 (score 4.5)
  ywfI (BPUM_3416): Predicted heme peroxidase involved in anaerobic stress response
Operon dapA-eutG-BPUM_2976-BPUM_2975-BLi03703-hop-pdxA
  Site: ATGAAAGCGTTTAAAT at -59 (score 5.1)
  dapA (BPUM_2978): Dihydrodipicolinate synthase family
  eutG (BPUM_2977): Alcohol dehydrogenase (EC 1.1.1.1)
  BPUM_2976: Probable sodium:solute symporter
  BPUM_2975: Hypothetical protein
  BLi03703 (BPUM_2974): Sigma-L-dependent transcriptional regulator
  hop (BPUM_2973): Candidate type III effector Hop protein
  pdxA (BPUM_2972): 4-hydroxythreonine-4-phosphate dehydrogenase (EC 1.1.1.262)
Operon ylbP
  Site: ATGAAAACGCCTTCAA at -58 (score 4.8)
  ylbP (BPUM_1403): Uncharacterized N-acetyltransferase (EC 2.3.1.-)
Operon ykoM
  Site: TTGAAAGGGTTTTCAA at -104 (score 4.9)
  ykoM (BPUM_1233): Putative transcriptional regulator, MarR family
Operon sucC-sucD
  Site: ATGAAAGCGCAGTCTA at -57 (score 4.8)
  sucC (BPUM_1507): Succinyl-CoA ligase [ADP-forming] beta chain (EC 6.2.1.5)
  sucD (BPUM_1508): Succinyl-CoA ligase [ADP-forming] alpha chain (EC 6.2.1.5)
Operon yqgQ-glcK
  Site: CTGAAAGCGCATTTAT at -49 (score 4.2)
  yqgQ (BPUM_2216): Hypothetical Cytosolic Protein
  glcK (BPUM_2215): Glucokinase (EC 2.7.1.2)
Operon msmX
  Site: AGTGAAGCGCTTTCAA at -41 (score 4.1)
  msmX (BPUM_0922): Maltose/maltodextrin transport ATP-binding protein (EC 3.6.3.19)
Operon yqgX
  Site: TTTTAACCGTTTTCAT at -103 (score 4.4)
  yqgX (BPUM_2209): Similar to Hydroxyacylglutathione hydrolase, but in an organism lacking glutathione biosynthesis
Operon glsA1-glnT
  Site: ATGTAAGCGTTTTCTT at -216 (score 5.2)
  glsA1 (BPUM_0244): Glutaminase (EC 3.5.1.2)
  glnT (BPUM_0243): Glutamine permease
Operon araE
  Site: ATGAAAGCGGTTAATT at -35 (score 4.7)
  araE (BPUM_2326): Arabinose-proton symporter
Operon dat
  Site: GTGTAAGCGTATACAT at -200 (score 4.6)
  dat (BPUM_2473): Branched-chain amino acid aminotransferase (EC 2.6.1.42)
Operon yngI-yngH-yngHB-yngG-yngF-yngE-acsA2
  Site: ATGTAAACGCTTACCA at -35 (score 4.8)
  yngI (BPUM_1785): Long-chain fatty-acid-CoA ligase (EC 6.2.1.3)
  yngH (BPUM_1784): Biotin carboxylase of methylcrotonyl-CoA carboxylase (EC 6.3.4.14)
  yngHB (BPUM_1783): Biotin carboxyl carrier protein of methylcrotonyl-CoA carboxylase ( EC:6.4.1.2 )
  yngG (BPUM_1782): Hydroxymethylglutaryl-CoA lyase (EC 4.1.3.4)
  yngF (BPUM_1781): Methylglutaconyl-CoA hydratase (EC 4.2.1.18)
  yngE (BPUM_1780): Methylcrotonyl-CoA carboxylase carboxyl transferase subunit (EC 6.4.1.4)
  acsA2 (BPUM_1779): Acetoacetyl-CoA synthetase [leucine] (EC 6.2.1.16)
Operon citMII
  Sites: ATGAAAGCGGTTGCCT at -120 (score 4.6); ATGTAAACGGTTTATT at -32 (score 4.5)
  citMII (BPUM_3618): Magnesium citrate secondary transporter
Operon bglP1-bglB
  Site: AAGAAAGCGTTGACAT at -221 (score 4.6)
  bglP1 (BPUM_0209): PTS system, beta-glucoside-specific enzyme II, ABC component
  bglB (BPUM_0210): Beta-glucosidase (EC 3.2.1.21); 6-phospho-beta-glucosidase (EC 3.2.1.86)
Operon mrp
  Site: TTGTAAACGAATTCAA at -35 (score 4.6)
  mrp (BPUM_0145): Scaffold protein for [4Fe-4S] cluster assembly ApbC, MRP-like
Operon ytcP-ytcQ
  Site: ATGATAACGCTTTCAA at -28 (score 5)
  ytcP (BPUM_2666): ABC superfamily ATP binding cassette transporter, membrane protein
  ytcQ (BPUM_2665): Sugar ABC transporter substrate-binding protein
Operon sigL
  Site: ATGAAACCGCTTACGA at 951 (score 4.7)
  sigL (BPUM_3063): DNA-directed RNA polymerase sigma subunit SigL
Operon cccA
  Site: ATGAAAACGCTTTTTT at -330 (score 4.8)
  cccA (BPUM_2252): Membrane-attached cytochrome c550
Operon ackA
  Site: ATGTAAGCGGTAACAG at -180 (score 4.7)
  ackA (BPUM_2579): Acetate kinase (EC 2.7.2.1)
Operon acoA-acoB-acoC-acoL
  Site: ATGTAAGCGTTTGCTT at 415 (score 4.9)
  acoA (BPUM_0451): Acetoin dehydrogenase E1 component alpha-subunit (EC 1.2.4.-)
  acoB (BPUM_0452): Acetoin dehydrogenase E1 component beta-subunit (EC 1.2.4.-)
  acoC (BPUM_0453): Dihydrolipoamide acetyltransferase component (E2) of acetoin dehydrogenase complex (EC 2.3.1.-)
  acoL (BPUM_0454): Dihydrolipoamide dehydrogenase of acetoin dehydrogenase (EC 1.8.1.4)
Operon acsA
  Site: TTGTAAACGTATGCAA at -30 (score 4.7)
  acsA (BPUM_2616): Acetyl-coenzyme A synthetase (EC 6.2.1.1)
Operon bglS
  Site: AAGAAAACGCTTTCAA at -38 (score 5)
  bglS (BPUM_0463): Endo-beta-1,3-1,4 glucanase (Licheninase) (EC 3.2.1.73)
Operon licB-licC-licA-licH
  Site: ATGAAAGCGGTTTCAT at -71 (score 5.3)
  licB (BPUM_3506): PTS system, lichenan-specific IIB component (EC 2.7.1.69); PTS system, cellobiose-specific IIB component (EC 2.7.1.69)
  licC (BPUM_3505): PTS system, lichenan-specific IIC component (EC 2.7.1.69)
  licA (BPUM_3504): PTS system, lichenan-specific IIA component (EC 2.7.1.69)
  licH (BPUM_3503): 6-phospho-beta-glucosidase (EC 3.2.1.86)
Operon fruR-fruK-fruA
  Site: ATGAATACGTTTTCAA at -30 (score 4.7)
  fruR (BPUM_1334): Transcriptional regulator of fructose utilization, DeoR family
  fruK (BPUM_1335): Tagatose-6-phosphate kinase (EC 2.7.1.144) / 1-phosphofructokinase (EC 2.7.1.56)
  fruA (BPUM_1336): PTS system fructose-specific enzyme II, ABC subunits (EC 2.7.1.69)
Operon rbsR-rbsK-rbsD-rbsA-rbsC-rbsB
  Site: GTGTAAACGGTTACAC at -38 (score 4.2)
  rbsR (BPUM_3263): Ribose operon repressor, LacI family
  rbsK (BPUM_3264): Ribokinase (EC 2.7.1.15)
  rbsD (BPUM_3265): Ribose ABC transport system, high affinity permease RbsD (TC 3.A.1.2.1)
  rbsA (BPUM_3266): Ribose ABC transport system, ATP-binding protein RbsA (TC 3.A.1.2.1)
  rbsC (BPUM_3267): Ribose ABC transport system, permease protein RbsC (TC 3.A.1.2.1)
  rbsB (BPUM_3268): Ribose ABC transport system, periplasmic ribose-binding protein RbsB (TC 3.A.1.2.1)
Operon sdhC-sdhA-sdhB-ysmA
  Site: ATGTACGCGGTTTCTT at -139 (score 4.2)
  sdhC (BPUM_2503): Succinate dehydrogenase cytochrome b558 subunit
  sdhA (BPUM_2502): Succinate dehydrogenase flavoprotein subunit (EC 1.3.99.1)
  sdhB (BPUM_2501): Succinate dehydrogenase iron-sulfur protein (EC 1.3.99.1)
  ysmA (BPUM_2500): 4-hydroxybenzoyl-CoA thioesterase, putative
Operon glpF-glpK
  Site: TTGACAACGTTTTCAT at -191 (score 4.9)
  glpF (BPUM_0882): Glycerol uptake facilitator protein
  glpK (BPUM_0883): Glycerol kinase (EC 2.7.1.30)
Operon BPUM_2329-araD-araA
  Site: TTGAAACCGCTATCAA at -35 (score 5)
  BPUM_2329: Ribulokinase (EC 2.7.1.16)
  araD (BPUM_2328): L-ribulose-5-phosphate 4-epimerase (EC 5.1.3.4)
  araA (BPUM_2327): L-arabinose isomerase (EC 5.3.1.4)
Operon citM
  Site: ATGAAAGCGTATACAA at -33 (score 5.2)
  citM (BPUM_0710): Mg(2+) Citrate transporter (TC 2.A.11.1.1)
Operon uxaC
  Site: TTGTAAACGATTACAA at -73 (score 4.8)
  uxaC (BPUM_2987): Uronate isomerase (EC 5.3.1.12)
Operon exuR-uxaB-uxaA-BPUM_2983
  Site: ATGAAAGCGGTTTTAT at -52 (score 4.9)
  exuR (BPUM_2986): Transcriptional repressor of hexuronate utilization operon, LacI family
  uxaB (BPUM_2985): Altronate oxidoreductase (EC 1.1.1.58)
  uxaA (BPUM_2984): Altronate hydrolase (EC 4.2.1.7)
  BPUM_2983: Polygalacturonase (EC 3.2.1.15)
Operon gatC-gatA-gatB
  Site: ATGTAAGCGCTACCAA at -215 (score 5)
  gatC (BPUM_0644): Aspartyl (EC 6.3.5.6)/Glutamyl (EC 6.3.5.7) -tRNA amidotransferase subunit C
  gatA (BPUM_0645): Aspartyl (EC 6.3.5.6)/Glutamyl (EC 6.3.5.7) -tRNA amidotransferase subunit A
  gatB (BPUM_0646): Aspartyl (EC 6.3.5.6)/Glutamyl (EC 6.3.5.7) -tRNA amidotransferase subunit B
Operon xynP-xynB
  Site: TTGAAAGCGCTTTATA at -90 (score 5.1)
  xynP (BPUM_1832): Putative H+-xyloside symporter
  xynB (BPUM_1831): Beta-xylosidase (EC 3.2.1.37)
Operon citZ-icd-mdh
  Sites: ATGTAAGCATTTTCTT at -111 (score 4.6); TGGATAGCGCTTTCAA at -69 (score 4.5)
  citZ (BPUM_2556): Citrate synthase (si) (EC 2.3.3.1)
  icd (BPUM_2555): Isocitrate dehydrogenase [NADP] (EC 1.1.1.42)
  mdh (BPUM_2554): Malate dehydrogenase (EC 1.1.1.37)
Operon ndk
  Site: ATGTAAGCCTATACAT at -43 (score 4.3)
  ndk (BPUM_2004): Nucleoside diphosphate kinase (EC 2.7.4.6)
Operon mmgA-mmgB-mmgC
  Site: ATGTAAGCGGTAACAA at -32 (score 4.9)
  mmgA (BPUM_3373): 3-ketoacyl-CoA thiolase [isoleucine degradation] (EC 2.3.1.16)
  mmgB (BPUM_3372): 3-hydroxybutyryl-CoA dehydrogenase (EC 1.1.1.157)
  mmgC (BPUM_3371): Acyl-CoA dehydrogenase, short-chain specific (EC 1.3.99.2)
Operon mmgD
  Sites: ATGTAAGCATTTTCTT at -111 (score 4.6); TGGATAGCGCTTTCAA at -69 (score 4.5)
  mmgD (BPUM_2556): Citrate synthase (si) (EC 2.3.3.1)
Operon kduI-kduD
  Sites: AAGAAAGCGATTTCAA at -122 (score 4.7); TTGAAACCGATACCAA at -64 (score 4.3)
  kduI (BPUM_3246): 4-deoxy-L-threo-5-hexosulose-uronate ketol-isomerase (EC 5.3.1.17)
  kduD (BPUM_3247): 2-deoxy-D-gluconate 3-dehydrogenase (EC 1.1.1.125)
Operon dctA
  Site: TTGAAATCGCTATCAT at -72 (score 4.8)
  dctA (BPUM_0419): C4-dicarboxylate transport protein
Operon pta
  Site: TTGTAAGCGCTATAAT at -100 (score 4.9)
  pta (BPUM_3415): Phosphate acetyltransferase (EC 2.3.1.8)
Operon bglP-bglH
  Site: AAGAAAGCGTTGACAT at -320 (score 4.6)
  bglP (BPUM_3566): PTS system, aryl-phospho-beta-glucoside-specific component IIABC (EC 2.7.1.69)
  bglH (BPUM_3565): Aryl-phospho-beta-D-glucosidase (EC 3.2.1.86)
Operon sacP-sacA
  Site: ATGAAAGCGTAATCAA at -145 (score 5.1)
  sacP (BPUM_3452): PTS sucrose-specific enzyme IIBC component
  sacA (BPUM_3451): Sucrose-6-phosphate hydrolase (EC 3.2.1.26)
Operon kdgK-kdgA
  Site: TTGAAACCGGTACCAA at -32 (score 4.5)
  kdgK (BPUM_3244): 2-dehydro-3-deoxygluconate kinase (EC 2.7.1.45)
  kdgA (BPUM_3243): 4-Hydroxy-2-oxoglutarate aldolase (EC 4.1.3.16) / 2-dehydro-3-deoxyphosphogluconate aldolase (EC 4.1.2.14)
Operon kdgR
  Site: TTGAAATCGGTTTCGA at -53 (score 4.2)
  kdgR (BPUM_3245): Transcriptional regulator of pectin utilization, LacI family
Operon apbA-yllA
  Site: TTGAAGGCGTTTTCAT at -166 (score 4.8)
  apbA (BPUM_1404): 2-dehydropantoate 2-reductase (EC 1.1.1.169)
  yllA (BPUM_1405): Hypothetical membrane spanning protein
Operon glpT-glpQ
  Site: AAGAAAGCGTTATCAA at -104 (score 4.9)
  glpT (BPUM_0182): MFS family major facilitator transporter, glycerol-3-phosphate:cation symporter
  glpQ (BPUM_0181): Glycerophosphoryl diester phosphodiesterase, periplasmic (EC 3.1.4.46)
Operon treP-treA-treR
  Site: GTGAAAACGCTTGCGG at 318 (score 4)
  treP (BPUM_0728): PTS system, trehalose-specific enzyme II, BC component (EC 2.7.1.69)
  treA (BPUM_0729): Trehalose-6-phosphate hydrolase (EC 3.2.1.93)
  treR (BPUM_0730): Transcriptional repressor of trehalose operon, GntR family
Operon cstA
  Site: ATGAATGCGGTTACAA at 0 (score 4.6)
  cstA (BPUM_2525): Carbon starvation-induced membrane protein
Operon odhA-odhB
  Site: TTGGAAGCGTTTTATT at -101 (score 4.7)
  odhA (BPUM_1862): 2-oxoglutarate dehydrogenase E1 component (EC 1.2.4.2)
  odhB (BPUM_1861): 2-oxoglutarate dehydrogenase E2 component
Operon galK-galE-galT
  Site: TTGAAATCGCTTACGT at 247 (score 4.4)
  galK (BPUM_3468): Galactokinase (EC 2.7.1.6)
  galE (BPUM_3467): UDP-glucose 4-epimerase (EC 5.1.3.2)
  galT (BPUM_3466): Galactose-1-phosphate uridylyltransferase (EC 2.7.7.10)
Operon ylbB-ylbC
  Site: ATGAAAGCGTTAAACT at -116 (score 4.5)
  ylbB (BPUM_1387): CBS domain protein
  ylbC (BPUM_1388): Uncharacterized secreted protein with SCP domain
Operon gmuB-gmuA-gmuC-gmuD-gmuR
  Site: CTGGAAGCGCTTTTAT at -37 (score 4.2)
  gmuB (BPUM_2121): PTS system, cellobiose-specific IIB component (EC 2.7.1.69)
  gmuA (BPUM_2120): PTS system, cellobiose-specific IIA component (EC 2.7.1.69)
  gmuC (BPUM_2119): PTS system, cellobiose-specific IIC component (EC 2.7.1.69)
  gmuD (BPUM_2118): Beta-glucosidase (EC 3.2.1.21)
  gmuR (BPUM_2117): Transcriptional regulator of glucomannan utilization, GntR family
Operon BPUM_3238-BPUM_3237-BPUM_3236-pmi
  Site: TTGATAACGCTTACAA at -37 (score 4.9)
  BPUM_3238: Predicted beta-glucoside-regulated ABC transport system, sugar-binding protein
  BPUM_3237: Predicted beta-glucoside-regulated ABC transport system, permease component 1
  BPUM_3236: Predicted beta-glucoside-regulated ABC transport system, permease component 2
  pmi (BPUM_3235): Mannose-6-phosphate isomerase (EC 5.3.1.8)
Operon msmR-msmE-msmF-msmG-melA
  Site: TTGAAAGCGCTTTACC at -78 (score 4.4)
  msmR (BPUM_1754): Transcriptional regulator of alpha-galactoside utilization, LacI family
  msmE (BPUM_1753): Multiple sugar ABC transporter, substrate-binding protein
  msmF (BPUM_1752): Multiple sugar ABC transporter, membrane-spanning permease protein MsmF
  msmG (BPUM_1751): Multiple sugar ABC transporter, membrane-spanning permease protein MsmG
  melA (BPUM_1750): Alpha-galactosidase (EC 3.2.1.22)

Regulon: CcpA regulon
Biological process: Carbon catabolism
Effector: HPr, phosphocarrier protein
Regulator family: LacI
Regulator locus tag: BPUM_2620
Regulog: CcpA - Bacillales
